Por, P450 (cytochrome) oxidoreductase (Rattus norvegicus)
=========================================================

Lipid-related gene in the LIPID MAPS Proteome Database (LMP012592). Gene ID 29441. UniProt P00388.

Synonyms: CYPOR;
Alternate names: NADPH--cytochrome P450 reductase; CPR; P450R; cytochrome P450 reductase;
Map Location: 12q12
EC Number: 1.6.2.4;
Summary: plays a role in electron transport [RGD, Feb 2006]
Catalytic Activity: NADPH + n oxidized hemoprotein = NADP(+) + n reduced hemoprotein.
Cofactor: Name=FAD; Xref=ChEBI:CHEBI:57692;
Cofactor: Name=FMN; Xref=ChEBI:CHEBI:58210;
Function: This enzyme is required for electron transfer from NADP to cytochrome P450 in microsomes. It can also provide electron transfer to heme oxygenase and cytochrome B5.
Similarity: Contains 1 FAD-binding FR-type domain
Similarity: Contains 1 flavodoxin-like domain
Similarity: In the C-terminal section; belongs to the flavoprotein pyridine nucleotide cytochrome reductase family
Subcellular Location: Endoplasmic reticulum membrane; Peripheral membrane protein. Note=Anchored to the ER membrane by its N- terminal hydrophobic region.
BioCyc pathways: bile acid biosynthesis, neutral pathway
GO function: cytochrome-b5 reductase activity, acting on NAD(P)H (IDA); electron carrier activity (IDA); enzyme binding (IPI); flavin adenine dinucleotide binding (IMP); FMN binding (IMP); hydrolase activity (IDA); iron-cytochrome-c reductase activity (IDA); iron ion binding (IEA); NADP binding (IDA); NADPH-hemoprotein reductase activity (IDA); nitric oxide dioxygenase activity (IDA); oxidoreductase activity, acting on paired donors, with incorporation or reduction of molecular oxygen, NAD(P)H as one donor, and incorporation of one atom of oxygen (IBA)
GO process: carnitine metabolic process (IEP); cellular organofluorine metabolic process (IEA); cellular response to follicle-stimulating hormone stimulus (IEP); cellular response to gonadotropin stimulus (IEP); cellular response to peptide hormone stimulus (IEP); demethylation (IDA); fatty acid oxidation (IDA); flavonoid metabolic process (IEP); internal peptidyl-lysine acetylation (IDA); negative regulation of apoptotic process (IMP); negative regulation of cysteine-type endopeptidase activity involved in apoptotic process (IMP); negative regulation of lipase activity (IDA); nitrate catabolic process (IDA); nitric oxide catabolic process (IDA); oxidation-reduction process (IDA); positive regulation of cholesterol biosynthetic process (IMP); positive regulation of chondrocyte differentiation (IMP); positive regulation of monooxygenase activity (IEA); positive regulation of smoothened signaling pathway (IMP); positive regulation of steroid hormone biosynthetic process (IDA); regulation of cholesterol metabolic process (IMP); regulation of growth plate cartilage chondrocyte proliferation (IMP); response to drug (IEP); response to nutrient (IEP)
GO component: cytosol (IBA); endoplasmic reticulum (IEA); intracellular membrane-bounded organelle (IDA); membrane (IDA); mitochondrion (IDA)
Domains: FAD-binding, type 1; Ferredoxin reductase-type FAD-binding domain; Flavodoxin; Flavodoxin/nitric oxide synthase; Flavoprotein pyridine nucleotide cytochrome reductase; Flavoprotein-like; NADPH-cytochrome P450 reductase; NADPH-cytochrome p450 reductase, FAD-binding, alpha-helical domain-3; Oxidoreductase FAD/NAD(P)-binding; Riboflavin synthase-like beta-barrel